A lipid-related gene of Rattus norvegicus (LIPID MAPS Proteome Database).

KEGG pathways: Regulation of autophagy
Reactome pathways: IGF1R signaling cascade; Immune System; Innate Immune System; Insulin receptor signalling cascade; IRS-mediated signalling; IRS-related events; IRS-related events triggered by IGF1R; Metabolism; Metabolism of lipids and lipoproteins; Phospholipid metabolism; PI3K Cascade; PI Metabolism; Signaling by Insulin receptor; Signaling by Type 1 Insulin-like Growth Factor 1 Receptor (IGF1R); Signal Transduction; Synthesis of PIPs at the early endosome membrane; Synthesis of PIPs at the Golgi membrane; Synthesis of PIPs at the late endosome membrane; Toll Like Receptor 9 (TLR9) Cascade; Toll-Like Receptors Cascades
GO function: ATP binding (IEA); protein serine/threonine kinase activity (IEA)
GO component: axoneme (ISS); late endosome (ISS)

This is Pik3r4, phosphoinositide-3-kinase, regulatory subunit 4 (Rattus norvegicus).